Olfr1099 (MGI:MGI:3030933)
GO-CAM causal activity model. Organism: Mus musculus.

Annotated activities:
- Or8h9 acts causally upstream of or within sensory perception of smell [sequence alignment: PMID 14611657]
- Or8h9 acts causally upstream of or within G protein-coupled receptor signaling pathway [sequence alignment: PMID 14611657]
- Or8h9 has olfactory receptor activity [sequence alignment: PMID 14611657]
Other statements:
- Or8h9 (located in membrane) [sequence alignment: PMID 14611657]